# Benzo[a]pyrene-cis-11,12-dihydrodiol
KEGG compound C18284

[Properties]
- Formula: C20H14O2
- Exact mass: 286.0994
- Mol weight: 286.32

[Reactions]
- Benzo[a]pyrene + NADH + H+ + Oxygen <=> Benzo[a]pyrene-cis-11,12-dihydrodiol + NAD+ (R09209, EC 1.14.12.-)
- Benzo[a]pyrene-cis-11,12-dihydrodiol <=> 11,12-Dihydroxybenzo[a]pyrene (R09216, EC 1.3.-.-)

[Pathways]
- Polycyclic aromatic hydrocarbon degradation (map00624)
- Microbial metabolism in diverse environments (map01120)

[Cross-references]
- CAS: 64283-13-2
- PubChem: 103061466
